2,4,5-Trichloro-2,5-cyclohexadiene-1-ol (cpd04002) in ModelSEED biochemistry

formula C6H5Cl3O, charge 0, mass 198.0; SMILES OC1C=C(Cl)C(Cl)C=C1Cl; InChIKey KRQUJBMPSDPYMT-UHFFFAOYSA-N

Synonyms: (1S,4R)-2,4,5-trichloro-2,5-cyclohexadiene-1-diol; 1-Hydroxyl-2,4,5-trichloro-2,5-cyclohexadiene; 2,4,5-DNOL; 2,4,5-trichloro-2,5-cyclohexadiene-1-diol; 2,4,5-trichlorocyclohexa-2,5-dien-1-ol

KEGG C06598; MetaCyc 245-DNOL; ChEBI 28989

Formed in:
- H2O + 1,3,4,6-Tetrachloro-1,4-cyclohexadiene <=> H+ + Cl- + 2,4,5-Trichloro-2,5-cyclohexadiene-1-ol (rxn03670, EC 3.8.1.5)
Consumed in:
- H2O + 2,4,5-Trichloro-2,5-cyclohexadiene-1-ol <=> H+ + Cl- + 2,5-Dichloro-2,5-cyclohexadiene-1,4-diol (rxn03671, EC 3.8.1.5)
- 2,4,5-Trichloro-2,5-cyclohexadiene-1-ol <=> H+ + Cl- + 2,5-DCP (rxn03780)